phosphatidylserine synthase 2
KEGG ortholog K08730
Symbol: PTDSS2
EC: 2.7.8.29

Reactions catalysed
Phosphatidylethanolamine + L-Serine <=> Phosphatidylserine + Ethanolamine (R07376)

Pathways
Glycerophospholipid metabolism (map00564)
Metabolic pathways (map01100)
Biosynthesis of secondary metabolites (map01110)

Functional classification
Enzymes > 2. Transferases > 2.7  Transferring phosphorus-containing groups > 2.7.8  Transferases for other substituted phosphate groups > 2.7.8.29  L-serine-phosphatidylethanolamine phosphatidyltransferase

Genes in model organisms
Homo sapiens (human): PTDSS2
Mus musculus (house mouse): Ptdss2
Arabidopsis thaliana (thale cress): PSS1
Rattus norvegicus (rat): Ptdss2
Danio rerio (zebrafish): ptdss2
Oryza sativa japonica (Japanese rice): PSS1, OsJ_19482, 9271420

References
Stone SJ and Vance JE. Cloning and expression of murine liver phosphatidylserine synthase (PSS)-2: differential regulation of phospholipid metabolism by PSS1 and PSS2. Biochem J 342 ( Pt 1):57-64 (1999)
Tomohiro S et al. Purification and characterization of human phosphatidylserine synthases 1 and 2. Biochem J 418:421-9 (2009) doi:10.1042/BJ20081597
